Lysophospholipid (LPA) receptors
Organism: Homo sapiens
Source: GPCRdb, subfamily

Members (6):
1. LPAR1, LPAR2, LPAR3, LPAR4, LPAR5, LPAR6